PYY: pathway-derived functional interactions
Reactome functional interaction network. Organism: Homo sapiens.

PYY is functionally linked, without direction, to [same complex, shared input] GNAI1, GNAI2, GNAI3, GNAT3, GNB1, GNG2, NPY1R, NPY2R, NPY4R, NPY5R.
PYY is inhibited by (-) [inhibition] GPSM1, GPSM3.